Organism: Homo sapiens

Receptors in cell-cell communication lists:
- MTNR1A (Melatonin receptor type 1A): listed by MetaLinksDB; metabolite pred_bind; score 895; metabolite binding
- MTNR1B (Melatonin receptor type 1B): listed by MetaLinksDB; metabolite pred_bind; score 895; metabolite binding

Ligand: 11-beta-Hydroxyandrosterone-3-glucuronide